MNXR148365: beta-glucosidase

Reaction: alpha-maltotetraose (MNXM1104617) + H2O (WATER) = D-glucose (MNXM1364061) + D-cellotriose (MNXM5664)
Mass and charge balanced.
EC numbers: 3.2.1.21 (beta-glucosidase); 3.2.1.25 (beta-mannosidase); 3.2.1.58 (glucan 1,3-beta-glucosidase); 3.2.1.74 (glucan 1,4-beta-glucosidase)

The same reaction in each source database:
- SABIO-RK 3558: H2O + Cellotetraose = D-Glucose + Cellotriose
